Enzyme class EC 7.4.-.-: Translocases > Catalysing the translocation amino acids and peptides

Members:

- EC 7.4.2.-: Linked to the hydrolysis of a nucleoside triphosphate
